Ortholog: 1-acylglycerone phosphate reductase
KEGG ortholog K06123
Symbol: AYR1
EC: 1.1.1.101

Reactions catalysed
- 1-Acyl-sn-glycerol 3-phosphate + NADP+ <=> Acylglycerone phosphate + NADPH + H+ (R02756)
- 1-Alkyl-sn-glycero-3-phosphate + NADP+ <=> O-Alkylglycerone phosphate + NADPH + H+ (R04360)

Pathways
- Glycerophospholipid metabolism (map00564)
- Ether lipid metabolism (map00565)
- Metabolic pathways (map01100)

Functional classification
- Enzymes > 1. Oxidoreductases > 1.1  Acting on the CH-OH group of donors > 1.1.1  With NAD+ or NADP+ as acceptor > 1.1.1.101  acylglycerone-phosphate reductase

Genes in model organisms
- Saccharomyces cerevisiae (budding yeast): AYR1
- Schizosaccharomyces pombe (fission yeast): ayr1

Cross-references
- COG: COG1028
- GO: 0000140

References
- Athenstaedt K and Daum G. 1-Acyldihydroxyacetone-phosphate reductase (Ayr1p) of the yeast Saccharomyces cerevisiae encoded by the open reading frame YIL124w is a major component of lipid particles. J Biol Chem 275:235-40 (2000) doi:10.1074/jbc.275.1.235
